Reaction: P(1),P(4)-bis(5'-guanosyl) tetraphosphate (MNXM1102064) + phosphate (MNXM9) = GDP (MNXM1103285) + GTP (MNXM1103553) + H(+) (MNXM1)
Mass and charge balanced.
Compounds:
- P(1),P(4)-bis(5'-guanosyl) tetraphosphate (MNXM1102064; chebi:57553), C20H24N10O21P4, charge -4, SMILES NC1=NC2=C(N=CN2[C@@H]2O[C@H](COP(=O)([O-])OP(=O)([O-])OP(=O)([O-])OP(=O)([O-])OC[C@H]3O[C@@H](N4C=NC5=C4N=C(N)NC5=O)[C@H](O)[C@@H]3O)[C@@H](O)[C@H]2O)C(=O)N1
- phosphate (MNXM9; chebi:43474), HO4P, charge -2, SMILES [H]OP(=O)([O-])[O-]
- GDP (MNXM1103285; chebi:58189), C10H12N5O11P2, charge -3, SMILES NC1=NC2=C(N=CN2[C@@H]2O[C@H](COP(=O)([O-])OP(=O)([O-])[O-])[C@@H](O)[C@H]2O)C(=O)N1
- GTP (MNXM1103553; chebi:37565), C10H12N5O14P3, charge -4, SMILES NC1=NC2=C(N=CN2[C@@H]2O[C@H](COP(=O)([O-])OP(=O)([O-])OP(=O)([O-])[O-])[C@@H](O)[C@H]2O)C(=O)N1
- H(+) (MNXM1; mnx:PROTON), H, charge 1, SMILES [H+]

The same reaction in each source database:
- BiGG: P1,P4-Bis(5'-guanosyl) tetraphosphate + Phosphate = GDP C10H12N5O11P2 + GTP C10H12N5O14P3 + H+
- ModelSEED: GDP + GTP = Phosphate + H+ + GppppG

Names: ATP adenylyltransferase; 5',5'''-P-1,P-4-tetraphosphate phosphorylase; APA1_2
EC numbers: 2.7.7.53 (ATP adenylyltransferase)
Source identifiers: BiGG ATPATF3, ModelSEED rxn09564
MetaNetX MNXR190720
